Actin polymerization
Signalling relations curated in SPIKE. Organism: Homo sapiens.

Upstream: ARP2/3 activates (+) Actin polymerization [Aguda 2005, PMID 15741975]
Upstream: FLNA activates (+) Actin polymerization [Garcia 2006, PMID 17469336]
Downstream: Actin polymerization activates (+) f-actin, acting on OAS [Case 2011, PMID 22069459]
Downstream: Actin polymerization activates (+) Cell motility [Yu 2011, PMID 22139375]
Downstream: Actin polymerization activates (+) stress fibers [Semina 2009, PMID 19463088]